# Echdc1, enoyl Coenzyme A hydratase domain containing 1 (Mus musculus)

Lipid-related gene in the LIPID MAPS Proteome Database (LMP006566). Gene ID 52665. UniProt Q9D9V3.

Synonyms: 1700028A24Rik; AI314462; AI930038; D10Ertd667e; MMCD
Alternate names: ethylmalonyl-CoA decarboxylase; methylmalonyl-CoA decarboxylase; enoyl-CoA hydratase domain-containing protein 1
Map Location: 10 A4 10 16.59 cM
EC Number: 4.1.1.94
Biophysicochemical Properties: Kinetic parameters: KM=0.96 uM for (S)-ethylmalonyl-CoA (in presence of 0 mM of ATP) {ECO:0000269 PubMed:22016388}; KM=6.5 uM for (S)-ethylmalonyl-CoA (in presence of 5 mM of ATP) {ECO:0000269 PubMed:22016388}; KM=3.1 uM for (S)-methylmalonyl-CoA (in presence of 0 mM of ATP) {ECO:0000269 PubMed:22016388}; KM=15.1 uM for (S)-methylmalonyl-CoA (in presence of 5 mM of ATP) {ECO:0000269 PubMed:22016388};
Catalytic Activity: (S)-ethylmalonyl-CoA = butanoyl-CoA + CO(2). {ECO:0000269 PubMed:22016388}.
Catalytic Activity: (S)-methylmalonyl-CoA = propanoyl-CoA + CO(2). {ECO:0000269 PubMed:22016388}.
Function: Decarboxylases ethylmalonyl-CoA decarboxylase, a potentially toxic metabolite, to form butyryl-CoA, suggesting it might be involved in metabolite proofreading. Also has methylmalonyl-CoA decarboxylase activity at lower level. {ECO:0000269 PubMed:22016388}.
Similarity: Belongs to the enoyl-CoA hydratase/isomerase family. {ECO:0000305}.
Subcellular Location: Cytoplasm, cytosol {ECO:0000305 PubMed:22016388}.
KEGG pathways: Propanoate metabolism
GO function: carboxy-lyase activity (IDA); methylmalonyl-CoA decarboxylase activity (IEA)
GO process: metabolic process (IDA)
GO component: cytosol (IDA); extracellular vesicular exosome (IEA)
Domains: ClpP/crotonase-like domain; Crotonase_core_superfam; Enoyl-CoA hydratase/isomerase, conserved site